# phosphatidylcholine synthase
KEGG ortholog K01004
Symbol: pcs
EC: 2.7.8.24

Reactions catalysed
* CDP-diacylglycerol + Choline <=> CMP + Phosphatidylcholine (R05794)

Pathways
* Glycerophospholipid metabolism (map00564)
* Biosynthesis of secondary metabolites (map01110)

Functional classification
* Enzymes > 2. Transferases > 2.7  Transferring phosphorus-containing groups > 2.7.8  Transferases for other substituted phosphate groups > 2.7.8.24  phosphatidylcholine synthase

Genes in model organisms
* Pseudomonas aeruginosa PAO1: pcs

Cross-references
* COG: COG1183
* GO: 0050520

References
* Sohlenkamp C et al. Cloning and characterization of the gene for phosphatidylcholine synthase. J Biol Chem 275:18919-25 (2000) doi:10.1074/jbc.M000844200
